Candidate Homo sapiens genes, from OCR of the figure and alias matching: ACSL1, PPARA, CYP8B1, CYP27A1, ACOX2, SCP2

Caption: Functions of ACSL1 in hepatic and extra-hepatic tissues and its role in maintaining hepatic cholesterol homeostasis.ACSL1 plays critical roles in catabolic pathway of FA metabolism to produce energy in extra hepatic metabolic tissues such as heart; in liver tissue, ACSL1 channels fatty acyl-CoA into anabolic pathways for synthesis of TAG, PL, ceramide, and the newly identified bile acids (left panel). Transcription of Acsl1 is upregulated by SREBP2 and downregulated by FXR. ACSL1 generates fatty acyl-CoA substrates that can be utilized in CE synthesis and this pathway is induced by SREBP2. Hypothetically, some ACSL1 produced acyl-CoA species might serve as endogenous ligands for PPARα to upregulate the expression of its target genes involved in BA synthesis including Cyp8b1 to convert cholesterol into BA. Increased hepatic BA concentrations activate FXR as a negative feedback mechanism to inhibit Acsl1 expression to repress BA synthesis (right panel).
Paper: Identification of a novel function of hepatic long-chain acyl-CoA synthetase-1 (ACSL1) in bile acid synthesis and its regulation by bile acid-activated farnesoid X receptor. Amar Bahadur Singh, et al. Biochim Biophys Acta Mol Cell Biol Lipids. ;1864(3):358-371. PMC6604619, F10
Pathway figure: Identification of a novel function of hepatic long-chain acyl-CoA synthetase-1 (ACSL1) in bile acid synthesis and its regulation by bile acid-activated farnesoid X receptor
